Candidate Homo sapiens genes, from OCR of the figure and alias matching: IMPDH2, PDIA4, RRM1, TH, TPRX1, NAMPT, ENO1, NASP, HMGB1, HNRNPDL, L3MBTL2, ZNF224, BANF1

Caption: Endothelial adaptive response to moderate hypothermia (25°C/72 h). See Conclusions for details. Thioredoxin (Trx), thioredoxin reductase (TrxR), tyrosine hydroxylase (TH), reduced glutathione (GSH), glutathione S-transferase (GST), protein disulfide isomerase (PDIA1 and 4), reduced protein thiols (P(SH)2), protein disulfide (PSSP), glutathionylated protein (P-SSG), oxidized protein (P-S•), S-adenosylhomocysteine hydrolase (SAHH), peroxiredoxin 1 (Prx1), aldehyde dehydrogenase (ALDH), nicotinamide phosphoribosyltransferase (Nampt), reduced/oxidized nicotinamide adenine dinucleotide phosphate (NADPH/NADP+), fatty acid synthase (FAS), ribonucleotide reductase M1 (RRM1), inosine-5'-monophosphate dehydrogenase 2 (IMPDH2), phosphofructokinase (PFK), pentose phosphate pathway (PPP), histone (H2AV, H2BFC, H2BFQ), histone binding proteins (NASP or nuclear autoantigenic sperm protein), chromatin binding proteins (High-mobility group protein B1 (HMGB1), high-mobility group protein 1-like10 (HMG1L10), barrier to autointegration factor 1 (BANF1)), RNA binding motif protein 3 (RBM3), Y-box binding protein 1 (YB-1), cold-shock domain protein A (CSDA), prohibitin (PHB), enolase 1 (ENO1), lethal(3)malignant brain tumor-like 2 protein (L3MBTL2), heterogeneous nuclear ribonucleoprotein D-like (HNRNPDL), Zinc finger protein 224 (ZNF224).
Paper: Proteomic analysis of endothelial cold-adaptation. Michael AJ Zieger, et al. BMC Genomics. 2011;12:630-630. PMC3270058, F9
Pathway figure: Endothelial adaptive response to moderate hypothermia (25°C/72 h)
